MNXR104246: Salmochelin s2 Fe III reduction and offloading

Reaction: 2 Fe(2+) (MNXM1370983) + 2 Salmochelin-S2 (MNXM146229) + riboflavin (MNXM270) = 2 Salmochelin-S2-Fe-III (MNXM146230) + 4a,5-dihydroriboflavin (MNXM727501)
Not balanced or not checked.

The same reaction in each source database:
- BiGG SALCHS2FER3 (Salmochelin s2 Fe III reduction and offloading): 2 Fe2+ mitochondria + 2 H+ + Riboflavin C17H20N4O6 + 2 Salmochelin-S2 = Reduced riboflavin + 2 Salmochelin-S2-Fe-III
